Pathway figure: Currently characterized tetrapyrrole biosynthesis pathways
Paper: Noncanonical coproporphyrin-dependent bacterial heme biosynthesis pathway that does not use protoporphyrin. Harry A. Dailey, et al. Proc Natl Acad Sci U S A. 2015 Feb 17;112(7):2210-2215. PMC4343137, F1

Caption: Currently characterized tetrapyrrole biosynthesis pathways. The core enzymes present in all tetrapyrrole-synthesizing organisms are shown in the blue box. The protoporphyrin-independent, ancestral heme biosynthesis pathway of the Firmicutes and Actinobacteria described in the current study is shown in orange. The primitive heme pathway of the archaea and sulfate-reducing bacteria is shown in the violet box, and the modern heme pathway of Proteobacteria and eukaryotes is shown in the red box. Enzyme abbreviations are those abbreviations currently in acceptance and are shown with single solid lines. Pathways involving more than a single enzyme are shown as double-line arrows. The dashed line represents a proposed pathway for chlorophyll synthesis in bacteria that do not use protoporphyrin. ALA, 5-aminolevulinic acid; COPRO, coproporphyrin; COPRO’GEN, coproporphyrinogen; GltR, glutamyl-tRNA reductase; Glut-tRNA, glutamyl-tRNA; GSAMS, Glu-1-semialdehyde-2,1-aminomutases; HMB, hydroxymethylbilane; PBG, porphobilinogen; PROTO, protoporphyrin; PROTO’GEN, protoporphyrinogen; succCoA, succinyl-coenzymeA; URO’GEN, uroporphyrinogen.
